Candidate Homo sapiens genes, from OCR of the figure and alias matching: F3, TGFBR1, TGFBR2, MAPK14
Candidate Mus musculus genes, from OCR of the figure and alias matching: F3, Tgfbr1, Tgfbr2, Mapk14

Caption: A model illustrating the effect of miRSNP-miRNA-mRNA-risk signaling pathway on AAA.
Paper: Identification of a miRSNP Regulatory Axis in Abdominal Aortic Aneurysm by a Network and Pathway-Based Integrative Analysis. Shenrong Liu, et al. Oxid Med Cell Longev. 2022;2022:8776566. PMC9586150, F8
Pathway figure: Identification of a miRSNP Regulatory Axis in Abdominal Aortic Aneurysm by a Network and Pathway-Based Integrative Analysis
